microRNA 214
KEGG ortholog K17151
Symbol: MIR214

Pathways:
  MicroRNAs in cancer (map05206)

Functional classification:
  KEGG Orthology (KO) > Brite Hierarchies > Protein families: signaling and cellular processes > Exosome
  KEGG Orthology (KO) > Brite Hierarchies > RNA family > Non-coding RNAs
  Exosome > Exosomal RNA > Exosomal RNA of ovarian cancer cells
  Exosome > Exosomal RNA > Exosomal RNA of lung cancer cells
  Non-coding RNAs > Other eukaryotic RNA > Micro RNA

Genes in model organisms:
  Homo sapiens (human): MIR214
  Mus musculus (house mouse): Mir214
  Danio rerio (zebrafish): mir214a

References:
  van Balkom BW et al. Endothelial cells require miR-214 to secrete exosomes that suppress senescence and induce angiogenesis in human and mouse endothelial cells. Blood 121:3997-4006 (2013) PMID:23532734
